TFIID complex 3

Organism: Homo sapiens

Subunits:
Transcription initiation factor TFIID subunit 1 (TAF1, UniProt P21675), EC 2.3.1.48; 2.7.11.1. Largest component and core scaffold of the TFIID basal transcription factor complex. Contains novel N- and C-terminal Ser/Thr kinase domains which can autophosphorylate or transphosphorylate other transcription factors. Phosphorylates TP53 on 'Thr-55' which leads to MDM2-mediated degradation of TP53. Phosphorylates GTF2A1 and GTF2F1 on Ser residues. Possesses DNA- binding activity. Essential for progression of the G1 phase of the cell cycle
Transcription initiation factor TFIID subunit 10 (TAF10, UniProt Q12962). TAFs are components of the transcription factor IID (TFIID) complex, PCAF histone acetylase complex and TBP-free TAFII complex (TFTC). TIIFD is a multimeric protein complex that plays a central role in mediating promoter responses to various activators and repressors.
Transcription initiation factor TFIID subunit 11 (TAF11, UniProt Q15544). Core TAFII present in both of the previously described TFIID species which either lack or contain TAFII30 (TFIID alpha and TFIID beta respectively).
Transcription initiation factor TFIID subunit 12 (TAF12, UniProt Q16514). TAFs are components of the transcription factor IID (TFIID) complex, PCAF histone acetylase complex and TBP-free TAFII complex (TFTC). TAFs components-TIIFD are essential for mediating regulation of RNA polymerase transcription.
Transcription initiation factor TFIID subunit 4 (TAF4, UniProt O00268). Makes part of TFIID is a multimeric protein complex that plays a central role in mediating promoter responses to various activators and repressors. Potentiates transcriptional activation by the AF-2S of the retinoic acid, vitamin D3 and thyroid hormone
Transcription initiation factor TFIID subunit 5 (TAF5, UniProt Q15542). TAFs are components of the transcription factor IID (TFIID) complex, PCAF histone acetylase complex and TBP-free TAFII complex (TFTC). TAFs components-TIIFD are essential for mediating regulation of RNA polymerase transcription. TAF5/TAFII100 interacts strongly with the histone H4-related TAF6/TAFII80 and the histone H3-related TAF9/TAFII31, as well as a stable complex comprised of both TAF5/TAFII80 and TAF6/TAFII31. Apparently weaker interactions of TAF5/TAFII100 with TBP, TAF1/TAFII250, TAF11/TAFII28, and TAF12/TAFII20, but not TAF7/TAFII55, also have been observed.
Transcription initiation factor TFIID subunit 6 (TAF6, UniProt P49848). TAFs are components of the transcription factor IID (TFIID) complex, PCAF histone acetylase complex and TBP-free TAFII complex (TFTC). TIIFD is multimeric protein complex that plays a central role in mediating promoter responses to various activators and repressors.
Transcription initiation factor TFIID subunit 7 (TAF7, UniProt Q15545). Functions as a component of the DNA-binding general transcription factor complex TFIID, a multimeric protein complex that plays a central role in mediating promoter responses to various activators and repressors. Present in both of the previously described TFIID species which either lack or contain TAFII30 (TFIID alpha and TFIID beta respectively).
Transcription initiation factor TFIID subunit 9 (TAF9, UniProt Q16594). Essential for cell viability. TAF9 and TAF9B are involved in transcriptional activation as well as repression of distinct but overlapping sets of genes. May have a role in gene regulation associated with apoptosis. TAFs are components of the transcription factor IID (TFIID) complex, the TBP-free TAFII complex (TFTC), the PCAF histone acetylase complex and the STAGA transcription coactivator-HAT complex. TFIID or TFTC are essential for the regulation of RNA polymerase II-mediated transcription.
TATA-box-binding protein (TBP, UniProt P20226). General transcription factor that functions at the core of the DNA-binding multiprotein factor TFIID. Binding of TFIID to the TATA box is the initial transcriptional step of the pre-initiation complex (PIC), playing a role in the activation of eukaryotic genes transcribed by RNA polymerase II. Component of the transcription factor SL1/TIF-IB complex, which is involved in the assembly of the PIC (preinitiation complex) during RNA polymerase I-dependent transcription. The rate of PIC formation probably is primarily dependent on the rate of association of SL1 with the rDNA promoter. SL1 is involved in stabilization of nucleolar transcription factor 1/UBTF on rDNA.